Events in order:
1. Molecular initiating event: Inhibition, 5α-reductase [molecular level]
2. Key event: Decrease, dihydrotestosterone (DHT) levels [tissue level]
3. Key event: Reduction, Plasma 17beta-estradiol concentrations [organ level]
4. Key event: Reduction, Plasma vitellogenin concentrations [organ level]
5. Key event: Reduction, Cumulative fecundity and spawning [individual level]
6. Adverse outcome: Decrease, Population growth rate [population level]

Causal links:
- Inhibition, 5α-reductase leads to Decrease, dihydrotestosterone (DHT) levels (adjacent, evidence high, quantitative understanding high)
- Decrease, dihydrotestosterone (DHT) levels leads to Reduction, Plasma 17beta-estradiol concentrations (adjacent, evidence low, quantitative understanding low)
- Reduction, Plasma 17beta-estradiol concentrations leads to Reduction, Plasma vitellogenin concentrations (adjacent, evidence high, quantitative understanding high)
- Reduction, Plasma vitellogenin concentrations leads to Reduction, Cumulative fecundity and spawning (adjacent, evidence high, quantitative understanding high)
- Reduction, Cumulative fecundity and spawning leads to Decrease, Population growth rate (adjacent, evidence high, quantitative understanding high)

Prototypical stressors: finasteride, dutasteride, epristeride

Taxa (evidence): fish (moderate)
Life stages: 3 to < 6 months (moderate)
Sex: Female (moderate)

Name: Inhibition of 5α-reductase leading to decreased population growth rate via impaired fecundity in female fish
Adverse outcome pathway 289, AOP-Wiki. Short name: 5α-reductase inhibition leading to decreased population growth rate
OECD status: Under Development

Abstract:
This AOP is designed to detect changes in cumulative fecundity and spawning resulting from the inhibition of 5α-reductases by 5α-reductase inhibitors. 5α-reductase catalyzes the conversion of 3-oxo-Δ4-steroids to 3-oxo-5α-steroids, most notably the conversion of testosterone to 5α-dihydrotestosterone (DHT), a potent endogenous androgen receptor (AR) agonist. Inhibition of 5α-reductase by chemicals such as finasteride, dutasteride, and epristeride (KE 790; MIE) decreases DHT levels and possibly those of 3β-androstanediol (3β-diol), a DHT metabolite and estrogen receptor β agonist. In females, 5α-reductase inhibition is also associated with decreased 17β-estradiol (E2) levels (KE 219), leading to reduced egg production and spawning. This reduction in E2 may be explained, at least in part, by impaired AR–Dmrt1 (doublesex and mab-3 related transcription factor 1) interaction: when AR cannot effectively bind Dmrt1, it fails to relieve Dmrt1-mediated repression of Sf-1 (steroidogenic factor 1)-driven cyp19a1a transcription, resulting in reduced estrogen synthesis and consequent impairment of ovarian development and folliculogenesis.

Background:
The possible KE is the inhibition of 5α-reductase affects the level of the other endogenous substrate steroids such as androstenedione, progesterone, cortisol, and aldosterone. The physiological responses of the reduction of these steroids and the inhibition of 5α-reductase are not fully understood (Azzouni et al. 2012).
Acknowledgements: This research was supported by the National Research Council of Science & Technology(NST) grant by the Korea government (MSIP) (No. CAP-17-01-KIST Europe)

Regulatory relevance (Decrease, Population growth rate):
Maintenance of sustainable fish and wildlife populations (i.e., adequate to ensure long-term delivery of valued ecosystem services) is a widely accepted regulatory goal upon which risk assessments and risk management decisions are based.

Domain of applicability:
Chemical: Compounds which can inhibit 5α reductase in vitro, such as Flutamide, Dutasteride, and Finasteride, are relevant for this AOP
Sex: The AOP applies to female only.
Life stages: The relevant life stages for this AOP are reproductively mature adults.
Taxonomic: Teleost fish species.

Essentiality of the key events:
The level of E2 is highly correlated with the synthesis of vitellogenin (VTG), supporting evidence for relationship 1386. Reduced VTG (KE 221) in fish has been used as an endpoint for adverse effects on fecundity and reproduction (Toxicol Sci, 2013. 132(2):284-297; Environ Toxicol Chem, 2016. 35(8): 2117-2224; Environ Toxicol, 2017. 32(7):1869-1877; Aquat Toxicol, 2018. 200:206-216).

Weight of evidence:
For the description of a non-adjacent KER linking 5a-reductase inhibition to decreased E2, There have been a few studies on the evaluation of the inhibition of 5α-reductase in fish (L.Mariotta-Calsaluci et al., 2013 Aquatic Toxicol.;García-García et al. 2017 J Steroid Biochem Mol Biol) and these studies did not clarify the mechanism of the inhibition of 5α-reductase to decrease 17β-estradiol (E2) in female fish. This information could be placed in the description of a non-adjacent KER linking 5a-reductase inhibition to decreased E2. Ornostay et al. (2016) reported DHT increased the level of E2 and steroidogenesis gene expression in fathead minnow ovary. Cumulative fecundity is the major endpoint for the evaluation of reproductive toxicity caused by endocrine disruption with the exposure to endocrine-disrupting chemicals (Ecotoxicol Environ Saf, 2018. 162:438-445; Environ Pollut, 2018. 240:403-411; J Appl Toxicol, 2018.38(4):544-551).

Known modulating factors:
Modulating Factor (MF) | Influence or Outcome | KER(s) involved
| |

Potential applications:
This AOP documents the scientifically credible links between inhibition of the enzyme 5areductase and reductions in cumulative fecundity in reproductively mature, female, teleost fish. Alteration of fecundity and spawning in fish is the critical apical endpoint for reproductive toxicity caused by endocrine disruption (e.g., OECD Test No. 229: Fish Short Term Reproduction Assay). This endpoint is essential and useful for screening of the potential endocrine disrupting chemicals and/or risk assessment sites contaminated by these chemicals. This AOP establishes that an in vitro assay that screens chemicals for their ability to inhibit 5a reductase is useful for identifying chemicals that may inhibit fish reproduction. It outlines several in vivo endpoints (e.g., reduction in circulating estrogen concentrations, reduction in circulating vitellogenin), that can be used to verify the probable reproductive outcomes without doing a completed OECD 229.

References:
Ankley, G. T., M. D. Kahl, K. M. Jensen, M. W. Hornung, J. J. Korte, E. A. Makynen and R. L. Leino (2002). "Evaluation of the aromatase inhibitor fadrozole in a short-term reproduction assay with the fathead minnow (Pimephales promelas)." Toxicological sciences : an official journal of the Society of Toxicology 67(1): 121-130.
Baumann, L., H. Holbech, S. Keiter, K. L. Kinnberg, S. Knörr, T. Nagel and T. Braunbeck (2013). "The maturity index as a tool to facilitate the interpretation of changes in vitellogenin production and sex ratio in the Fish Sexual Development Test." Aquatic toxicology (Amsterdam, Netherlands) 128-129: 34-42.
Bowman, C. J., K. J. Kroll, M. J. Hemmer, L. C. Folmar and N. D. Denslow (2000). "Estrogen-induced vitellogenin mRNA and protein in sheepshead minnow (Cyprinodon variegatus)." General and comparative endocrinology 120(3): 300-313.
Diotel, N., J.-L. Do Rego, I. Anglade, C. Vaillant, E. Pellegrini, H. Vaudry and O. Kah (2011). "The brain of teleost fish, a source, and a target of sexual steroids." Frontiers in neuroscience 5: 137-137.
García-García, M., M. Sánchez-Hernández, M. P. García-Hernández, A. García-Ayala and E. Chaves-Pozo (2017). "Role of 5α-dihydrotestosterone in testicular development of gilthead seabream following finasteride administration." The Journal of steroid biochemistry and molecular biology 174: 48-55.
Jensen, K. M., M. D. Kahl, E. A. Makynen, J. J. Korte, R. L. Leino, B. C. Butterworth and G. T. Ankley (2004). "Characterization of responses to the antiandrogen flutamide in a short-term reproduction assay with the fathead minnow." Aquatic toxicology (Amsterdam, Netherlands) 70(2): 99-110.
Kim, B.-H., A. Takemura, S. J. Kim and Y.-D. Lee (2003). "Vitellogenin synthesis via androgens in primary cultures of tilapia hepatocytes." General and comparative endocrinology 132(2): 248-255.
Kwon, H. C., S. H. Choi, Y. U. Kim, S. O. Son and J. Y. Kwon (2005). "Androgen action on hepatic vitellogenin synthesis in the eel, Anguilla japonica is suppressed by an androgen receptor antagonist." The Journal of steroid biochemistry and molecular biology 96(2): 175-178.
Lee, M. R., J. R. Loux-Turner and K. Oliveira (2015). "Evaluation of the 5α-reductase inhibitor finasteride on reproduction and gonadal development in medaka, Oryzias latipes." General and comparative endocrinology 216: 64-76.
Margiotta-Casaluci, L., R. E. Hannah and J. P. Sumpter (2013). "Mode of action of human pharmaceuticals in fish: the effects of the 5-alpha-reductase inhibitor, dutasteride, on reproduction as a case study." Aquatic toxicology (Amsterdam, Netherlands) 128-129: 113-123.
Marlatt, V. L., B. P. Lo, A. Ornostay, N. S. Hogan, C. J. Kennedy, J. R. Elphick and C. J. Martyniuk (2013). "The effects of the urea-based herbicide linuron on reproductive endpoints in the fathead minnow (Pimephales promelas)." Comparative biochemistry and physiology. Toxicology & pharmacology : CBP 157(1): 24-32.
Martyniuk, C. J., S. Bissegger and V. S. Langlois (2013). "Current perspectives on the androgen 5 alpha-dihydrotestosterone (DHT) and 5 alpha-reductases in teleost fishes and amphibians." General and comparative endocrinology 194: 264-274.
Panter, G. H., T. H. Hutchinson, K. S. Hurd, A. Sherren, R. D. Stanley and C. R. Tyler (2004). "Successful detection of (anti-)androgenic and aromatase inhibitors in pre-spawning adult fathead minnows (Pimephales promelas) using easily measured endpoints of sexual development." Aquatic toxicology (Amsterdam, Netherlands) 70(1): 11-21.
Rajakumar, A., R. Singh, S. Chakrabarty, R. Murugananthkumar, C. Laldinsangi, Y. Prathibha, C. C. Sudhakumari, A. Dutta-Gupta and B. Senthilkumaran (2012). "Endosulfan and flutamide impair testicular development in the juvenile Asian catfish, Clarias batrachus." Aquatic toxicology (Amsterdam, Netherlands) 110-111: 123-132.
Sullivan, C. V. and O. Yilmaz (2018). Vitellogenesis and Yolk Proteins, Fish. Encyclopedia of Reproduction (Second Edition). M. K. Skinner. Oxford, Academic Press: 266-277.
Villeneuve, D. L., N. D. Mueller, D. Martinović, E. A. Makynen, M. D. Kahl, K. M. Jensen, E. J. Durhan, J. E. Cavallin, D. Bencic and G. T. Ankley (2009). "Direct effects, compensation, and recovery in female fathead minnows exposed to a model aromatase inhibitor." Environmental health perspectives 117(4): 624-631.
Dahye Kim, Hyunki Cho, Ruth Eggers, Sang Kyum Kim, Chang Seon Ryu and Young Jun Kim (2020)"Development of a Liquid Chromatography/Mass Spectrometry-Based Inhibition Assay for the Screening of Steroid 5-α Reductase in Human and Fish Cell Lines" Molecules 2021, 26, 893